Category: Rhomboid family
Organism: Homo sapiens
Source: HGNC, mainclass

Members (14):
- DERL1, DERL2, DERL3, PARL, RHBDD1, RHBDD2, RHBDD3, RHBDF1, RHBDF2, RHBDL1, RHBDL2, RHBDL3, TMEM115, UBAC2